Curated chemical-gene interactions, Comparative Toxicogenomics Database
Organism: Rattus norvegicus

Effects on cell and tissue processes:
- Formaldehyde inhibits the reaction [the compound affects regulation of respiratory system process], in Bronchi (PMID 23871789)
- Formaldehyde inhibits the reaction [the compound affects regulation of respiratory system process], in Lung (PMID 23871789)
- Formaldehyde inhibits the reaction [Ovalbumin promotes the reaction [the compound affects regulation of respiratory system process]], in Bronchi (PMID 23871789)
- Formaldehyde inhibits the reaction [Ovalbumin promotes the reaction [the compound affects regulation of respiratory system process]], in Lung (PMID 23871789)
- Indomethacin affects the reaction [[Formaldehyde co-treated with Ovalbumin] affects the reaction [the compound affects regulation of respiratory system process]], in Lung (PMID 23871789)
- the compound affects regulation of respiratory system process, in Bronchi (PMID 23871789)
- the compound affects regulation of respiratory system process, in Lung (PMID 23871789)
- Ovalbumin promotes the reaction [the compound affects regulation of respiratory system process], in Bronchi (PMID 23871789)
- Ovalbumin promotes the reaction [the compound affects regulation of respiratory system process], in Lung (PMID 23871789)
- [[Vehicle Emissions results in increased abundance of Particulate Matter] which results in increased susceptibility to the compound] which results in decreased respiratory system process (PMID 24536021)
- [Nanotubes, Carbon results in increased susceptibility to the compound] which affects smooth muscle contraction, in Trachea (PMID 30423287)

Compound: Methacholine Compounds (MeSH D008688)
